Kinetic measurements of one enzymatic reaction
Arabidopsis thaliana: pantothenate kinase (EC 2.7.1.33), PANK2 (Q8L5Y9). Source: Human pantothenate kinase 4 is a pseudo-pantothenate kinase (PMID 30927326).
  - forward direction; inhibited by Acetyl-CoA; concentration((R)-Pantothenate) 4.5e-05 M, IC50(Acetyl-CoA) 1.37e-05 ± 3e-07 M, concentration(Acetyl-CoA) 0 to 0.0001 M, Hill coefficient(Acetyl-CoA) 1.8 ± 0.1, concentration(ATP) 0.0005 M
Aspergillus nidulans: pantothenate kinase (EC 2.7.1.33), panK (O93921). Source: Cloning and characterization of a eukaryotic pantothenate kinase gene (panK) from Aspergillus nidulans (PMID 9890959).
  - forward direction; rate law Ordered Bi Bi; recombinant; pH 7.5, 37 °C; concentration((R)-Pantothenate) 4e-06 to 6.25e-05 M, concentration(ATP) 2e-05 to 0.00032 M, concentration(unknown compound) 0.8 mg/ml, Km((R)-Pantothenate) 6e-05 M
  - forward direction; rate law Ordered Bi Bi; recombinant; pH 7.5, 37 °C; Km(ATP) 0.000145 M, concentration(unknown compound) 0.8 mg/ml, concentration(ATP) 2e-05 to 0.00032 M, concentration((R)-Pantothenate) 1.6e-05 to 6.4e-05 M
  - forward direction; inhibited by Acetyl-CoA; rate law Competitive inhibition; recombinant; pH 7.5, 37 °C; concentration(ATP) 2e-05 to 0.00032 M, Ki(Acetyl-CoA) 9e-06 M, concentration((R)-Pantothenate) 4.55e-05 M, concentration(unknown compound) 0.8 mg/ml, concentration(Acetyl-CoA) 0 to 3.2e-05 M
Bacillus subtilis: pantothenate kinase (EC 2.7.1.33), coaX (P37564). Source: Characterization of a new pantothenate kinase isoform from Helicobacter pylori (PMID 15795230).
  - forward direction; recombinant; pH 7.6, 25 °C; concentration(ATP) 5e-07 to 1e-05 M, concentration((R)-Pantothenate) 5e-06 to 0.0005 M, kcat 2.12 ± 0.7 s^-1, Km(ATP) 0.00305 ± 0.00052 M, kcat/Km(ATP) 700 ± 130 M^-1 s^-1, Km((R)-Pantothenate) 0.000168 ± 2.7e-05 M, kcat/Km((R)-Pantothenate) 1.258e+04 ± 2270 M^-1 s^-1, concentration(unknown compound) 0.015 mg/ml
Escherichia coli: pantothenate kinase (EC 2.7.1.33). Source: The antibiotic activity of N-pentylpantothenamide results from its conversion to ethyldethia-coenzyme a, a coenzyme a antimetabolite (PMID 12372838).
  - forward direction; rate law Michaelis-Menten; pH 7.6, 25 °C; Km((R)-Pantothenate) 1.67e-05 ± 2e-06 M, kcat/Km((R)-Pantothenate) 6.42e+04 ± 8100 M^-1 s^-1, kcat 1.07 ± 0.04 s^-1, concentration((R)-Pantothenate) 1e-05 to 0.00016 M, concentration(ATP) 0.0015 M, concentration(unknown compound) 0.01 mg/ml
Escherichia coli: pantothenate kinase (EC 2.7.1.33), coaA (P0A6I3). Source: Role of feedback regulation of pantothenate kinase (CoaA) in control of coenzyme A levels in Escherichia coli (PMID 12754240).
  - forward direction; recombinant; pH 7.5, 37 °C; concentration(ATP) 0 to 0.001 M, concentration((R)-Pantothenate) 0 to 9e-05 M, Km(ATP) 0.00028 M, Km((R)-Pantothenate) 2.8e-05 M
  - forward direction; Km((R)-Pantothenate) 2e-05 M, concentration(ATP) 0 to 0.001 M, Km(ATP) 0.00021 M, concentration((R)-Pantothenate) 0 to 9e-05 M
  - forward direction; concentration(ATP) 0 to 0.001 M, Km((R)-Pantothenate) 4.2e-05 M, concentration((R)-Pantothenate) 0 to 9e-05 M, Km(ATP) 0.00021 M
  - forward direction; concentration((R)-Pantothenate) 0 to 9e-05 M, Km(ATP) 0.00022 M, Km((R)-Pantothenate) 2.3e-05 M, concentration(ATP) 0 to 0.001 M
Escherichia coli: pantothenate kinase (EC 2.7.1.33), coaA (P0A6I3). Source: The structure of the pantothenate kinase.ADP.pantothenate ternary complex reveals the relationship between the binding sites for substrate, allosteric regulator, and antimetabolites (PMID 15136582).
  - forward direction; rate law Sequential ordered; recombinant; pH 7.5, 37 °C; concentration(ATP) 0.0001 M, concentration(unknown compound) 0.0025 mg/ml, Km((R)-Pantothenate) 4.1e-05 M
  - forward direction; inhibited by N-Pentylpantothenamide; concentration(N-Pentylpantothenamide) 0 to 0.0005 M, IC50(N-Pentylpantothenamide) 6e-05 M, concentration((R)-Pantothenate) 4.5e-05 M, concentration(ATP) 0.0001 M, concentration(Enzyme) 0.0025 mg/ml
  - forward direction; inhibited by N-Heptylpantothenamide; concentration(N-Heptylpantothenamide) 0 to 0.0005 M, concentration(ATP) 0.0001 M, concentration(Enzyme) 0.0025 mg/ml, IC50(N-Heptylpantothenamide) 6e-05 M, concentration((R)-Pantothenate) 4.5e-05 M
Escherichia coli: pantothenate kinase (EC 2.7.1.33), coaA (P0A6I3). Source: Mycobacterium tuberculosis pantothenate kinase: possible changes in location of ligands during enzyme action (PMID 19307712).
  - forward direction; recombinant; pH 6, 19.85 °C; concentration((R)-Pantothenate) 0.001 M, kcat 0.071 ± 0.001 s^-1, concentration(unknown compound) 1e-06 M, kcat/Km(ATP) 170 M^-1 s^-1, Km(ATP) 0.000406 ± 2.1e-05 M, concentration(ATP) 0 to 0.0015 M
  - forward direction; recombinant; pH 8, 19.85 °C; concentration(unknown compound) 1e-07 M, Km(ATP) 0.000115 ± 1.5e-05 M, concentration((R)-Pantothenate) 0.001 M, concentration(ATP) 0 to 0.0003 M, kcat/Km(ATP) 9910 M^-1 s^-1, kcat 1.14 ± 0.042 s^-1
Escherichia coli: pantothenate kinase (EC 2.7.1.33), coaA (P0A6I3). Source: Regulation of pantothenate kinase by coenzyme A and its thioesters (PMID 3029083).
  - forward direction; cofactor Mg2+; pH 7.4, 25 °C; Km((R)-Pantothenate) 9e-06 M, concentration(ATP) 0.0025 M, concentration(Mg2+) 0.0025 M, concentration((R)-Pantothenate) 0 to 8e-05 M, concentration(unknown compound) 1.875 mg/ml
  - forward direction; cofactor Mg2+; pH 7.4, 25 °C; concentration(Mg2+) 0.0025 M, concentration((R)-Pantothenate) 8e-05 M, concentration(unknown compound) 1.875 mg/ml, Km(ATP) 0.000225 M, concentration(ATP) 0 to 0.0025 M
  - forward direction; inhibited by Coenzyme A; cofactor Mg2+; concentration(ATP) 0.0025 M, IC50(CoA) 0.000165 M, concentration((R)-Pantothenate) 8e-05 M, concentration(Mg2+) 0.0025 M, concentration(Enzyme) 1.875 mg/ml, concentration(CoA) 0 to 0.001 M
  - forward direction; inhibited by Acetyl-CoA; cofactor Mg2+; concentration(Acetyl-CoA) 0 to 0.001 M, concentration((R)-Pantothenate) 8e-05 M, IC50(Acetyl-CoA) 0.00075 M, concentration(Mg2+) 0.0025 M, concentration(ATP) 0.0025 M, concentration(Enzyme) 1.875 mg/ml
  - forward direction; inhibited by Coenzyme A; cofactor Mg2+; rate law Competitive inhibition; pH 7.4, 25 °C; concentration(Mg2+) 0.000167 to 0.0025 M, Ki(Coenzyme A) 4.3e-06 M, concentration(ATP) 0.000167 to 0.0025 M, concentration(Coenzyme A) 0 to 0.0001 M, concentration((R)-Pantothenate) 8e-05 M, concentration(unknown compound) 1.875 mg/ml, Km(ATP) 0.0053 M
Helicobacter pylori: pantothenate kinase (EC 2.7.1.33), coaX (O25533). Source: Characterization of a new pantothenate kinase isoform from Helicobacter pylori (PMID 15795230).
  - forward direction; recombinant; pH 7.6, 25 °C; Km((R)-Pantothenate) 0.000101 ± 2.6e-05 M, kcat 2.09 ± 0.26 s^-1, kcat/Km(ATP) 210 ± 50 M^-1 s^-1, kcat/Km((R)-Pantothenate) 2.06e+04 ± 5900 M^-1 s^-1, concentration(ATP) 1e-06 to 1.5e-05 M, Km(ATP) 0.00959 ± 0.00214 M, concentration(unknown compound) 0.015 mg/ml, concentration((R)-Pantothenate) 5e-06 to 0.0005 M
Homo sapiens: pantothenate kinase (EC 2.7.1.33), PANK2 (Q9BZ23). Source: Altered neuronal mitochondrial coenzyme A synthesis in neurodegeneration with brain iron accumulation caused by abnormal processing, stability, and catalytic activity of mutant pantothenate kinase 2 (PMID 15659606).
  - forward direction; tissue brain; inhibited by Coenzyme A; IC50(Coenzyme A) 5e-05 M, concentration((R)-Pantothenate) 4.55e-05 M, concentration(Coenzyme A) 0 to 0.00015 M, concentration(ATP) 0.0025 M
  - forward direction; tissue brain; inhibited by Palmitoyl-CoA; concentration((R)-Pantothenate) 4.55e-05 M, concentration(Palmitoyl-CoA) 0 to 0.00015 M, IC50(Palmitoyl-CoA) 1e-06 M, concentration(ATP) 0.0025 M
  - forward direction; tissue brain; inhibited by Acetyl-CoA; concentration(Acetyl-CoA) 0 to 0.00015 M, IC50(Acetyl-CoA) 1e-06 M, concentration(ATP) 0.0025 M, concentration((R)-Pantothenate) 4.55e-05 M
  - forward direction; tissue brain; inhibited by Malonyl-CoA; concentration((R)-Pantothenate) 4.55e-05 M, IC50(Malonyl-CoA) 1e-06 M, concentration(Malonyl-CoA) 0 to 0.00015 M, concentration(ATP) 0.0025 M
Homo sapiens: pantothenate kinase (EC 2.7.1.33), PANK2 (Q9BZ23). Source: Activation of human mitochondrial pantothenate kinase 2 by palmitoylcarnitine (PMID 17242360).
  - forward direction; inhibited by Acetyl-CoA; IC50(Acetyl-CoA) 3e-07 M, concentration(ATP) 0.00025 M, concentration(Acetyl-CoA) 0 to 2e-06 M, concentration((R)-Pantothenate) 4.5e-05 M
  - forward direction; inhibited by Acetyl-CoA; concentration((R)-Pantothenate) 4.5e-05 M, IC50(Acetyl-CoA) 6e-08 M, specific enz. activity 4.035e-06 ± 1e-07 mol s^-1 g^-1, concentration(Acetyl-CoA) 0 to 2e-06 M, concentration(ATP) 0.00025 M
Homo sapiens: pantothenate kinase (EC 2.7.1.33), PANK3 (Q9H999). Source: Human pantothenate kinase 4 is a pseudo-pantothenate kinase (PMID 30927326).
  - forward direction; kcat 6.1 ± 0.1 s^-1, concentration(ATP) 0.005 M, concentration((R)-Pantothenate) 0 to 0.0002 M, Km((R)-Pantothenate) 1.7e-05 ± 1e-06 M
  - forward direction; Km((R)-Pantothenate) 0.000833 ± 6.6e-05 M, concentration(ATP) 0.005 M, concentration((R)-Pantothenate) 0 to 0.0002 M, kcat 5.5 ± 0.1 s^-1
  - forward direction; kcat 6.1 ± 0.1 s^-1, Km(ATP) 0.000175 ± 1.3e-05 M, concentration(ATP) 0 to 0.0005 M, concentration((R)-Pantothenate) 0.00018 M
  - forward direction; concentration((R)-Pantothenate) 0.00018 M, kcat 5.5 ± 0.1 s^-1, Km(ATP) 1.6e-05 ± 1e-06 M, concentration(ATP) 0 to 0.0005 M
  - forward direction; inhibited by Acetyl-CoA; concentration(ATP) 0.0005 M, concentration((R)-Pantothenate) 4.5e-05 M, concentration(Acetyl-CoA) 0 to 2.5e-05 M, IC50(Acetyl-CoA) 3.1e-06 ± 1e-07 M
Mus musculus: pantothenate kinase (EC 2.7.1.33).
  - forward direction; recombinant; pH 7.5, 37 °C; concentration(ATP) 0.0025 M, concentration((R)-Pantothenate) 0 to 9e-05 M, Km((R)-Pantothenate) 9.5e-06 ± 1e-06 M
  - forward direction; recombinant; pH 7.5, 37 °C; Km((R)-Pantothenate) 5.7e-06 ± 5e-07 M, concentration((R)-Pantothenate) 0 to 9e-05 M, concentration(ATP) 0.0025 M
  - forward direction; recombinant; pH 7.5, 37 °C; Km(ATP) 8.7e-05 ± 3.1e-05 M, concentration((R)-Pantothenate) 9e-05 M, concentration(ATP) 0 to 0.0025 M
Mus musculus: pantothenate kinase (EC 2.7.1.33). Source: Feedback regulation of murine pantothenate kinase 3 by coenzyme A and coenzyme A thioesters (PMID 16040613).
  - forward direction; inhibited by Palmitoyl-CoA; concentration(Palmitoyl-CoA) 0 to 8e-05 M, IC50(Palmitoyl-CoA) 2.4e-05 M, concentration(ATP) 0.0025 M, concentration(Pantothenate) 9e-05 M
  - forward direction; inhibited by Acetyl-CoA; concentration(Pantothenate) 9e-05 M, concentration(ATP) 0.0025 M, IC50(Acetyl-CoA) 4e-06 M, concentration(Acetyl-CoA) 0 to 4e-05 M
Mus musculus: pantothenate kinase (EC 2.7.1.33), Pank1 (Q8K4K6). Source: Feedback regulation of murine pantothenate kinase 3 by coenzyme A and coenzyme A thioesters (PMID 16040613).
  - forward direction; inhibited by Malonyl-CoA; IC50(Malonyl-CoA) 0.0001 M, concentration(Malonyl-CoA) 0 to 0.00016 M, concentration(ATP) 0.0025 M, concentration(Pantothenate) 9e-05 M
Mus musculus: pantothenate kinase (EC 2.7.1.33), Pank3 (Q8R2W9). Source: Feedback regulation of murine pantothenate kinase 3 by coenzyme A and coenzyme A thioesters (PMID 16040613).
  - forward direction; recombinant; pH 7.5, 37 °C; concentration((R)-Pantothenate) 9e-05 M, concentration(ATP) 0 to 0.0025 M, Km(ATP) 0.000112 ± 2.7e-05 M
  - forward direction; inhibited by Acetyl-CoA; IC50(Acetyl-CoA) 1e-06 M, concentration(Acetyl-CoA) 0 to 2e-05 M, concentration(Pantothenate) 9e-05 M, concentration(ATP) 0.0025 M
Mycobacterium tuberculosis: pantothenate kinase (EC 2.7.1.33), coaA (P9WPA7). Source: Mycobacterium tuberculosis pantothenate kinase: possible changes in location of ligands during enzyme action (PMID 19307712).
  - forward direction; recombinant; pH 6, 19.85 °C; Km(ATP) 0.000616 ± 4.3e-05 M, concentration(unknown compound) 1e-06 M, kcat 0.052 ± 0.001 s^-1, concentration((R)-Pantothenate) 0.001 M, kcat/Km(ATP) 80 M^-1 s^-1, concentration(ATP) 0 to 0.0015 M
  - forward direction; recombinant; pH 8, 19.85 °C; concentration(ATP) 0 to 0.0003 M, Km(ATP) 0.000151 ± 1.2e-05 M, concentration(unknown compound) 1e-07 M, kcat 0.411 ± 0.016 s^-1, concentration((R)-Pantothenate) 0.001 M, kcat/Km(ATP) 2720 M^-1 s^-1
Rattus norvegicus: pantothenate kinase (EC 2.7.1.33).
  - forward direction; pH 6.1, 37 °C; concentration((R)-Pantothenate) 4e-05 M, concentration(ATP) 0.002 M, concentration(Mg2+) 0.002 M, Km((R)-Pantothenate) 1.1e-05 M
  - forward direction; pH 6.1, 37 °C; concentration((R)-Pantothenate) 4e-05 M, concentration(Mg2+) 0.002 M, concentration(ATP) 0.002 M, Km(ATP) 0.001 M
  - forward direction; rate law Competitive inhibition; pH 6.1, 37 °C; concentration(Mg2+) 0.04 M, concentration(unknown compound) 2e-05 katal l^-1, concentration((S)-Pantothenate) 0.00125 M, concentration((R)-Pantothenate) 2e-05 to 0.00016 M, Ki((S)-Pantothenate) 0.0006 M, concentration(ATP) 0.04 M
  - forward direction; rate law Competitive inhibition; pH 6.1, 37 °C; concentration(ATP) 0.04 M, Ki(2'-Ketopantetheine) 0.00083 M, concentration(unknown compound) 1.667e-05 katal l^-1, concentration(Mg2+) 0.04 M, concentration((R)-Pantothenate) 2e-05 to 0.00016 M, concentration(2'-Ketopantetheine) 0.001 M
  - forward direction; rate law Michaelis-Menten; pH 6.1, 37 °C; Km((R)-Pantothenate) 1.6e-05 M, Vmax 1.417e-08 mol s^-1 g^-1, concentration(ATP) 0.01 M, concentration((R)-Pantothenate) 3.2e-06 to 8e-05 M
  - forward direction; rate law Uncompetitive inhibition; pH 6.1, 37 °C; concentration(ATP) 0.01 M, Vmax 1.417e-08 mol s^-1 g^-1, concentration(Acetyl-CoA) 0 to 1e-05 M, concentration((R)-Pantothenate) 3.2e-06 to 8e-05 M, Ki(Acetyl-CoA) 1.4e-06 M, Km((R)-Pantothenate) 1.6e-05 M
  - forward direction; rate law Uncompetitive inhibition; pH 6.1, 37 °C; concentration(ATP) 0.01 M, concentration((R)-Pantothenate) 3.2e-06 to 8e-05 M, Km((R)-Pantothenate) 1.6e-05 M, concentration(Coenzyme A) 0 to 2e-05 M, Vmax 1.417e-08 mol s^-1 g^-1, Ki(Coenzyme A) 4.7e-05 M
  - forward direction; rate law Michaelis-Menten; recombinant; pH 7.4, 37 °C; concentration(ATP) 0.01 M, Vmax 3.15e-08 mol s^-1 g^-1, Km((R)-Pantothenate) 2.5e-05 M, concentration((R)-Pantothenate) 0 to 0.0001 M
  - forward direction; rate law Michaelis-Menten; recombinant; pH 7.4, 37 °C; concentration(ATP) 0.01 M, concentration(Coenzyme A) 1e-05 M, Vmax 1.417e-08 mol s^-1 g^-1, Km((R)-Pantothenate) 9.6e-06 M, concentration((R)-Pantothenate) 0 to 0.0001 M
Rattus norvegicus: pantothenate kinase (EC 2.7.1.33), Pank4 (Q923S8). Source: Regulation of pantothenate kinase from various tissues of the rat (PMID 2995137).
  - forward direction; tissue heart; inhibited by Coenzyme A; concentration((R)-Pantothenate) 5.5e-05 M, concentration(ATP) 0.004 M, IC50(CoA) 8e-08 M
  - forward direction; tissue kidney; inhibited by Coenzyme A; concentration(ATP) 0.004 M, IC50(CoA) 1.7e-06 M, concentration((R)-Pantothenate) 5.5e-05 M
  - forward direction; tissue liver; inhibited by Coenzyme A; concentration((R)-Pantothenate) 5.5e-05 M, concentration(ATP) 0.004 M, IC50(CoA) 2.2e-06 M
  - forward direction; tissue brain; inhibited by Coenzyme A; concentration(ATP) 0.004 M, concentration((R)-Pantothenate) 5.5e-05 M, IC50(CoA) 3.1e-06 M
Rattus norvegicus: pantothenate kinase (EC 2.7.1.33), Pank4 (Q923S8). Source: The properties and regulation of pantothenate kinase from rat heart (PMID 2999132).
  - forward direction; tissue heart; concentration(ATP) 0.004 M, concentration((R)-Pantothenate) 2.7e-05 M, specific enz. activity 5.333e-08 mol s^-1 g^-1
  - forward direction; tissue heart; pH 7, 37 °C; specific enz. activity 3.2e-08 mol s^-1 g^-1, Km(ATP) 0.0006 M, concentration(ATP) 0.004 M, concentration((R)-Pantothenate) 2.7e-05 M
  - forward direction; tissue heart; concentration(ATP) 0.004 M, concentration((R)-Pantothenate) 1e-05 to 5e-05 M, specific enz. activity 4.267e-08 mol s^-1 g^-1
  - forward direction; tissue heart; activated by L-Carnitine; inhibited by Coenzyme A; rate law Inhibition; pH 7, 37 °C; concentration(L-Carnitine) 0 to 0.002 M, concentration((R)-Pantothenate) 0.00013 M, Activation constant(L-Carnitine) 0.00027 M, Ki(Coenzyme A) 2e-07 M, concentration(Coenzyme A) 0 to 5e-07 M, Km((R)-Pantothenate) 1.8e-05 M, Vmax 3.2e-08 mol s^-1 g^-1, concentration(ATP) 0.004 M
Staphylococcus aureus: pantothenate kinase (EC 2.7.1.33).
  - forward direction; rate law Ternary Complex Mechanism; recombinant; pH 7.5, 25 °C; concentration((R)-Pantothenate) 1e-05 to 0.0003 M, concentration(unknown compound) 5e-08 M, Km((R)-Pantothenate) 2.7e-05 ± 7e-06 M, kcat 329 ± 54 s^-1, kcat/Km((R)-Pantothenate) 2.167e+05 ± 8.333e+04 M^-1 s^-1, concentration(ATP) 1e-05 to 0.0003 M
  - forward direction; rate law Ternary Complex Mechanism; recombinant; pH 7.5, 25 °C; concentration(ATP) 1e-05 to 0.0003 M, concentration(unknown compound) 5e-08 M, concentration((R)-Pantothenate) 1e-05 to 0.0003 M, kcat 283 ± 109 s^-1, Km(ATP) 9.3e-05 ± 1.8e-05 M, kcat/Km(ATP) 5e+04 ± 1.667e+04 M^-1 s^-1
Staphylococcus aureus: pantothenate kinase (EC 2.7.1.33), coaW (Q2FWC7). Source: Inhibitors of pantothenate kinase: novel antibiotics for staphylococcal infections (PMID 12760898).
  - forward direction; inhibited by N-Heptylpantothenamide; concentration((R)-Pantothenate) 2.5e-05 M, concentration(Enzyme) 5e-08 M, concentration(N-Heptylpantothenamide) 0 to 0.0001 M, IC50(N-Heptylpantothenamide) 1.1e-06 ± 1e-07 M, concentration(ATP) 0.0001 M
  - forward direction; inhibited by N-Nonylpantothenamide; concentration((R)-Pantothenate) 2.5e-05 M, concentration(N-Nonylpantothenamide) 0 to 0.0001 M, concentration(ATP) 0.0001 M, IC50(N-Nonylpantothenamide) 4e-07 ± 1e-08 M, concentration(Enzyme) 5e-08 M
Staphylococcus aureus: pantothenate kinase (EC 2.7.1.33), coaW (Q2FWC7). Source: A pantothenate kinase from Staphylococcus aureus refractory to feedback regulation by coenzyme A (PMID 15548531).
  - forward direction; recombinant; pH 7.5, 37 °C; concentration(ATP) 0.00025 M, kcat 1.733 s^-1, kcat/Km((R)-Pantothenate) 7.5e+04 M^-1 s^-1, concentration((R)-Pantothenate) 5.6e-06 to 9e-05 M, Km((R)-Pantothenate) 2.3e-05 M
  - forward direction; recombinant; pH 7.5, 37 °C; kcat/Km(ATP) 4.667e+04 M^-1 s^-1, concentration(ATP) 9e-05 M, concentration((R)-Pantothenate) 1.56e-05 to 0.00025 M, Km(ATP) 3.4e-05 M, kcat 1.567 s^-1
Thermococcus kodakaraensis: pantothenate kinase (EC 2.7.1.33), TK2141 (Q5JHF1). Source: Pantoate kinase and phosphopantothenate synthetase, two novel enzymes necessary for CoA biosynthesis in the Archaea (PMID 19666462).
  - forward direction; rate law Michaelis-Menten; recombinant; pH 8, 42 °C; kcat 0.21 ± 0.01 s^-1, concentration(ATP) 0.005 M, Vmax 6.5e-06 ± 1.667e-07 mol s^-1 g^-1, Km((R)-Pantothenate) 0.0013 ± 0.0001 M, concentration(unknown compound) 0.0068 mg/ml, kcat/Km((R)-Pantothenate) 170 M^-1 s^-1, concentration((R)-Pantothenate) 0 to 0.005 M
Thermotoga maritima: pantothenate kinase (EC 2.7.1.33), coaX (Q9WZY5). Source: Crystal structure of a type III pantothenate kinase: insight into the mechanism of an essential coenzyme A biosynthetic enzyme universally distributed in bacteria (PMID 16855243).
  - forward direction; cofactor Mg2+; recombinant; pH 7.6, 50 °C; Km((R)-Pantothenate) 4.03e-05 ± 3.3e-06 M, Km(ATP) 0.00604 ± 0.00071 M, kcat 0.29 ± 0.02 s^-1, concentration(ATP) 0.0005 to 0.015 M, concentration(unknown compound) 2.7e-07 M, concentration(Mg2+) 0.01 M, concentration((R)-Pantothenate) 5e-06 to 0.0005 M

Reaction: ATP + (R)-Pantothenate <-> ADP + D-4'-Phosphopantothenate (SABIO-RK)